Relations of Homo sapiens NANOS3 in Comparative Toxicogenomics Database, through Pathway Commons

NANOS3 is affected by acrylamide [PMID 32763439]; all-trans-retinoic acid [PMID 23724009]; aristolochic acid A [PMID 33212167]; benzo[a]pyrene [PMID 27901495]; paracetamol [PMID 22230336].